EC 1.97.1.12: photosystem I (BRENDA) (part 2 of 2)
Reaction: reduced plastocyanin + oxidized ferredoxin + hnu = oxidized plastocyanin + reduced ferredoxin

Santabarbara, S.; Bullock, B.; Rappaport, F.; Redding, K. Controlling electron transfer between the two cofactor chains of photosystem I by the redox state of one of their components (2015), Biophys. J., 108, 1537-1547 .
Organisms: Chlamydomonas reinhardtii, Chlamydomonas reinhardtii KRC91-1A
Protein: psaA (P12154), psaB (P09144), psaC (Q00914) (psaA, psaB, and psaC) [Chlamydomonas reinhardtii, Chlamydomonas reinhardtii KRC91-1A]
Natural substrates and products: reduced plastocyanin + oxidized ferredoxin + hv -> oxidized plastocyanin + reduced ferredoxin [Chlamydomonas reinhardtii, Chlamydomonas reinhardtii KRC91-1A]
Cofactors: phylloquinone [Chlamydomonas reinhardtii]
KM: kinetics of electron transfer of wild-type and mutant enzymes, overview [Chlamydomonas reinhardtii]
Function: malfunction (site-directed mutagenesis of residues involved in the respective phylloquinone-binding sites results in a specific alteration of the rates of semiquinone oxidation. Mutation in the PhQA binding pocket (PsaA-F689N) in PSI of Chlamydomonas reinhardtii reduces down PhQA- oxidation kinetics by almost two orders of magnitude. This creates an unprecedented situation in which the reduction of P700+ is faster than the oxidation of the semiquinone, thereby providing the opportunity to initiate a second photochemical event while PhQA- is still present in ETCA, kinetics, overview) [Chlamydomonas reinhardtii]; physiological function (two functional electron transfer (ET) chains, related by a pseudo-C2 symmetry, are present in the reaction center of photosystem I (PSI). Due to slight differences in the environment around the cofactors of the two branches, there are differences in both the kinetics of ET and the proportion of ET that occurs on the two branches. The oxidation rates of the reduced phylloquinone (PhQ) cofactor differ by an order of magnitudes. The presence of PhQ-A does not impact the overall quantum yield and leads to an almost complete redistribution of the fractional utilization of the two functional ET chains, in favor of the one that does not bear the charged species, molecular mechanism that gives rise to the high quantum efficiency in PSI, overview) [Chlamydomonas reinhardtii]
Localisation: thylakoid [Chlamydomonas reinhardtii]
Variants: F689N (site-directed mutagenesis of subunit PsaA, the mutation causes in an about 100fold decrease in the observed rate of cofactor phylloquinone PhQA- oxidation, resulting in a lifetime that exceeds that of the terminal electron donor, P700+. This situation allows a second photochemical charge separation event to be initiated before PhQA- has decayed, thereby mimicking in PSI a situation that occurs in type II reaction centers. Simulation of the pump-pump kinetics in PsaA-F689N, overview) [Chlamydomonas reinhardtii]
Names used: PSI [Chlamydomonas reinhardtii]

Huang, D.; Lin, W.; Deng, B.; Ren, Y.; Miao, Y. Dual-located WHIRLY1 interacting with LHCA1 alters photochemical activities of photosystem I and is involved in light adaptation in Arabidopsis (2017), Int. J. Mol. Sci., 18, E2352 .
Organisms: Arabidopsis thaliana, Arabidopsis thaliana Col-0
Natural substrates and products: reduced plastocyanin + oxidized ferredoxin + hv -> oxidized plastocyanin + reduced ferredoxin [Arabidopsis thaliana, Arabidopsis thaliana Col-0]
Cofactors: Ferredoxin [Arabidopsis thaliana]
Function: malfunction (photosynthetic performance is affected in WHY1 knockout mutant under different light conditions. Loss of WHIRLY1 decreases chloroplast NAD(P)H dehydrogenase-like complex (NDH) activity and the accumulation of NDH supercomplex. Loss of WHIRLY1 leads to a higher photochemical quantum yield of photosystem I Y(I) and electron transport rate and a lower non-photochemical quenching involved in the thermal dissipation of excitation energy of chlorophyll fluorescence than the wild-type. Several genes encoding the PSI-NDH complexes are also upregulated in kowhy1 and the whirly1whirly3 double mutant (ko1/3) but steady in oepWHY1 plants. Under high light conditions, both kowhy1 and ko1/3 plants show lower electron transport rate than wild-type which are contrary to that under normal light condition. Moreover, the expression of several PSI-NDH encoding genes and ERF109, which is related to jasmonate (JA) response, varies in kowhy1 under different light conditions. Loss of WHY1 seems to increase photosystem I quantum yield but not photosystem II quantum yield, phenotype, overview. Overexpression of WHY1 in both nucleus and plastid improves the transcription level of a number of genes encoding PSI core subunits which are essential to the formation of super complexes of PSI) [Arabidopsis thaliana]; physiological function (plastid-nucleus-located WHIRLY1 protein, which plays a role in regulating leaf senescence and is believed to associate with the increase of reactive oxygen species delivered from redox state of the photosynthetic electron transport chain, interacts with light-harvesting protein complex I (LHCA1) and affects the expression of genes encoding photosystem I (PSI) and light harvest complexes (LHCI). WHY1 might not regulate the NDH-PSI super complex genes directly in transcriptional level, but have a role in the formation of NDH-PSI super complex. WHY1 in chloroplast may have a protective effect on photosystem I, and WHIRLY1 may act as a communicator between the plastids and the nucleus) [Arabidopsis thaliana]
Expression: up-regulated (protein WHY1 affects the expression of PSI-LHCI encoding genes. A large number of genes encoding the PSI core complex are upregulated in both the nucleus and plastids of overexpressing WHY1 plants (oepnWHY1), whereas the transcription level of LHCA1-6 is steady) [Arabidopsis thaliana]
Localisation: chloroplast [Arabidopsis thaliana]; thylakoid membrane [Arabidopsis thaliana]
Source tissue: leaf (fully expanded rosette leaves) [Arabidopsis thaliana]
Variants: generation of Arabidopsis thaliana whirly1 knockout (kowhy1) and plastid-localized WHIRLY1 overexpression (oepWHY1) plants. The WHY1 knockout line (kowhy1) has a T-DNA insertion in exon1. Loss of WHIRLY1 leads to a higher photochemical quantum yield of photosystem I Y(I) and electron transport rate and a lower non-photochemical quenching involved in the thermal dissipation of excitation energy of chlorophyll fluorescence than the wild-type. Higher Y(I) in kowhy1 mutant demonstrates an elevated redox rate of P700 caused by the lack of WHY1 at an early stage of leaf senescence. Under high light conditions, both kowhy1 and ko1/3 plants show lower electron transport rate than wild-type which are contrary to that under normal light condition. Moreover, the expression of several PSI-NDH encoding genes and ERF109, which is related to jasmonate response, varies in kowhy1 under different light conditions. Mutation of WHY1 leads to the increased expression level of ERF109 and ERF13 compared to wild-type plants in response to high light treatment. ERF13 is a CE1 (coupling element 1) binding protein and confers ABA hypersensitivity in Arabidopsis thaliana [Arabidopsis thaliana]
Cloning: PSI genes quantitative real-time PCR expression analysis [Arabidopsis thaliana]
Names used: PSI [Arabidopsis thaliana]

Mazor, Y.; Borovikova, A.; Caspy, I.; Nelson, N. Structure of the plant photosystem I supercomplex at 2.6 A resolution (2017), Nat. Plants, 3, 17014 .
Organisms: Pisum sativum
Protein: psaI (P17227) (var. Kalvadon)
Function: lipid structure and enzyme complex structure analysis of photosystem I supercomplex including light-harvesting complex I, PSI-LHCI, overview. Foerster rate calculations reveal the importance of the luminal-side pigment junctions. Chlorophyll b molecules are coordinated by a mixture of polar and hydrophobic interactions; physiological function (photosystem I (PSI) is one of two large reaction centres responsible for converting light photons into the chemical energy needed to sustain life. In the thylakoid membranes of plants, PSI is found together with its integral light-harvesting antenna, light-harvesting complex I (LHCI), in a membrane supercomplex containing hundreds of light-harvesting pigments)
Localisation: thylakoid membrane
Source tissue: leaf
Subunits: the crystal structure reveals the configuration of PsaK, a core subunit important for state transitions in plants, a conserved network of water molecules surrounding the electron transfer centres and an elaborate structure of lipids bridging PSI and its LHCI antenna. The structure of Psak suggests alternative conformations, overview
Crystal structure: purified plant photosystem I supercomplex including light-harvesting complex I, sitting drop vapour diffusion technique, mixing of 0.006-0.008 ml of PSI protein solution with an equal volume of reservoir solution containing 50 mM di-potassium phosphate, 50 mM Tris, pH 8, 12-17% PEG 400, 1% glycerol, 2 mM L-glutathione, and 0.03% octyl glucose neopentyl glycol, and equilibration against 0.5 ml of reservoir solution, 4°C, 1 month, X-ray diffraction structure determination and analysis at 2.6 A resolution, single-wavelength anomalous diffraction phasing of PSI-LHCI
Purification: native enzyme complex from detergent-treated thylakoid membranes by two steps of anion exchange chromatography with elution through tetraethylammonium chloride followed by precipitation with PEG 6000 and PEG 1500, respectively
Names used: PSI

Huang, W.; Yang, Y.; Zhang, J.; Hu, H.; Zhang, S. Superoxide generated in the chloroplast stroma causes photoinhibition of photosystem I in the shade-establishing tree species Psychotria henryi (2017), Photosynth. Res., 132, 293-303 .
Organisms: Psychotria henryi
Natural substrates and products: reduced plastocyanin + oxidized ferredoxin + hv -> oxidized plastocyanin + reduced ferredoxin
Inhibitors (-): treatment of detached leaves with constant high light in the presence of methyl viologen (MV) or a soluble alpha-tocopherol analogue, 2,2,5,7,8-pentamethyl-6-chromanol (PMC). MV significantly depresses photochemical quantum yields in PSI and PSII when compared to PMC. Methyl viologen not only strongly downregulates electron flow from PSII to PSI (ETRII), but also intensely inhibits circular electron transport in the shade-establishing species. Activation of circular electron flow cannot prevent PSI photoinhibition in Psychotria henryi. Strong PSII photoinhibition by MV. Different mechanisms of PSI photoinhibition in higher plants, overview; superoxide (superoxide generated in the chloroplast stroma causes photoinhibition of photosystem I, superoxide accelerates photoinhibition of PSI)
Localisation: chloroplast
Source tissue: leaf; petiole
Names used: PSI

Petrova, A.; Boskhomdzhieva, B.; Milanovsky, G.; Koksharova, O.; Mamedov, M.; Cherepanov, D.; Semenov, A. Interaction of various types of photosystem I complexes with exogenous electron acceptors (2017), Photosynth. Res., 133, 175-184 .
Organisms: Synechocystis sp. PCC 6803
Protein: psaA (P29254), psaB (P29255), psaC (P32422) (psaA, psaB, and psaC)
Natural substrates and products: reduced cytochrome c6 + oxidized ferredoxin + hv -> oxidized cytochrome c6 + reduced ferredoxin; reduced cytochrome c6 + oxidized flavodoxin + hv -> oxidized cytochrome c6 + reduced flavodoxin; reduced plastocyanin + oxidized ferredoxin + hv -> oxidized plastocyanin + reduced ferredoxin; reduced plastocyanin + oxidized flavodoxin + hv -> oxidized plastocyanin + reduced flavodoxin
Substrates and products: interaction analysis of photosystem I (PS I) complexes from cyanobacteria Synechocystis sp. PCC 6803 containing various quinones in the A1-site (phylloquinone PhQ in the wild-type strain and plastoquinone (PQ) or 2,3-dichloronaphthoquinone (Cl2NQ) in the menB deletion strain) and different numbers of Fe4S4 clusters (intact wild-type and ferredoxin-core complexes depleted of FA/FB centers) with external acceptors, overview. The electron transfer chain of PS I consists of the primary donor-chlorophyll (Chl) dimer P700, primary acceptor A0 (four Chl molecules), A1 (two phylloquinone molecules), and iron-sulfur clusters FX, FA, and FB.The terminal FA/FB clusters are located on the small extrinsic PsaC subunit. Electron transport in PS I occurs through both branches of the redox cofactors A and B from P700 to FX. Reaction center of PS I contains two molecules of phylloquinone (PhQ) that are characterized by extremely low midpoint redox potential
Cofactors: 2,3-dichloronaphthoquinone (in the mutant menB deletion strain); the electron transfer chain of PS I consists of the primary donor-chlorophyll (Chl) dimer P700, primary acceptor A0 (four Chl molecules), A1 (two phylloquinone molecules), and iron-sulfur clusters FX, FA, and FB. The terminal FA/FB clusters are located on the small extrinsic PsaC subunit. Electron transport in PS I occurs through both branches of the redox cofactors A and B from P700 to FX. 2,3-Dichlorophenolindophenol reduced by ascorbate serves as an external electron donor for the photooxidized P700, while methylviologen plays a role of external acceptor capturing electrons from the photoreduced terminal FA/FB cluster; phylloquinone (in the wild-type strain); plastoquinone (in the mutant menB deletion strain); [4Fe-4S]-center (the enzyme contains [4Fe-4S] clusters)
Function: charge transfer and recombination reactions in intact and PsaC-depleted (FX-core) wild-type PS I complexes and in the menB PS I complexes containing plastoquinone (menB-PQ) and 2,3-dichloro-1,4-naphthoquinone (menB-Cl2NQ), overview. 2,3-Dichlorophenolindophenol reduced by ascorbate serves as an external electron donor for the photooxidized P700, while methylviologen plays a role of external acceptor capturing electrons from the photoreduced terminal FA/FB cluster; physiological function (pigment-protein complex of photosystem I (PS I) is one of the crucial enzymes in the electron transfer (ET) chain in thylakoid membranes of oxygenic photosynthetic organisms. PS I complex catalyzes the light-driven ET from peripheral donor proteins plastocyanin or cytochrome c6 to ferredoxin or flavodoxin. Electron transport in PS I occurs through both branches of the redox cofactors A and B from P700 to FX)
Variants: the menB deletion strain carries a mutation in the PhQ biosynthetic pathway, charge recombination kinetics in the PS I complexes from menB mutant, which binds either PQ or Cl2NQ instead of the native PhQ in the A1 binding site of the wild-type PS I, overview
Subunits: trimer (three-dimensional structure analysis using PDB ID 1JB0, overview. Two transmembrane large protein subunits PsaA and PsaB compose C2-symmetrical heterodimeric core complex containing most of the electron transfer cofactors. The electron transfer chain of PS I consists of the primary donor-chlorophyll (Chl) dimer P700, primary acceptor A0 (four Chl molecules), A1 (two phylloquinone molecules), and iron-sulfur clusters FX, FA, and FB.The terminal FA/FB clusters are located on the small extrinsic PsaC subunit)
pH optimum: 7.5 (assay at)
Temperature optimum: 22 °C (assay at room temperature)
Names used: PS I

Milanovsky, G.; Petrova, A.; Cherepanov, D.; Semenov, A. Kinetic modeling of electron transfer reactions in photosystem I complexes of various structures with substituted quinone acceptors (2017), Photosynth. Res., 133, 185-199 .
Organisms: Synechocystis sp. PCC 6803
Protein: psaA (P29254), psaB (P29255), psaC (P32422) (psaA, psaB, and psaC)
Natural substrates and products: reduced plastocyanin + oxidized ferredoxin + hv -> oxidized plastocyanin + reduced ferredoxin
Substrates and products: upon light excitation, the excited singlet state of the primary electron donor, P700 delivers an electron to the primary Chl acceptor A0A/ A0B forming the charge-separated state P700 +A0-. The electron is then transferred in sequence to A1A/ A1B, to the iron-sulfur cluster FX, and ultimately to FA/FB. The side production of superoxide radical in the A1-site by oxygen reduction via the Mehler reaction might comprise about 0.3% of the total electron flow in photosystem I, PS I. Interaction of PS I with external acceptors, methylviologen, 2,3-dichloro-naphthoquinone and oxygen, overview. Analysis of PS I complexes containing various quinones in the A1-binding site, i.e. phylloquinone PhQ, plastoquinone-9 PQ and 2,3-dichloro-naphthoquinone, as well as FX-core complexes, depleted of terminal iron-sulfur FA/FB clusters
Cofactors: phylloquinone; plastoquinone; [4Fe-4S]-center (cluster Fx)
KM: Michaelis-Menten kinetics, three-state electron transport recombinantion kinetics, and kinetic modeling, interaction of PS I with external acceptors, methylviologen, and oxygen, detailed overview
Function: the membrane-embedded core of each PS I monomer is formed by the two largest subunits, PsaA and PsaB, which bind electron transport cofactors arranged in two symmetrical branches, A and B, extending from P700, a pair of chlorophyll a molecules located on the lumenal side, to the [4Fe-4S] cluster FX, placed on the opposite stromal side of the complex. Each of the two branches, related by a pseudo-C2 rotation axis which passes through P700 and FX, carries two electronically coupled Chl a molecules (termed A0A or A0B) and one phylloquinone A1A or A1B; physiological function (photosystem I (PS I) is a key pigment-protein complex of the electron transfer (ET) chain of oxygenic photosynthetic organisms. It includes both a large antenna system for harvesting solar energy and a photochemical reaction center catalyzing charge separation across the membrane. PS I is the key element of the energy-transducing pathways because the electron flow in thylakoids is controlled by the redox states of cofactors in the acceptor part of PS I)
Localisation: thylakoid membrane
Subunits: the membrane-embedded core of each PS I monomer is formed by the two largest subunits, PsaA and PsaB, which bind electron transport cofactors arranged in two symmetrical branches, A and B, extending from P700, a pair of chlorophyll a molecules located on the lumenal side, to the [4Fe-4S] cluster FX, placed on the opposite stromal side of the complex
Names used: PS I

Mignee, C.; Mutoh, R.; Krieger-Liszkay, A.; Kurisu, G.; Setif, P. Gallium ferredoxin as a tool to study the effects of ferredoxin binding to photosystem I without ferredoxin reduction (2017), Photosynth. Res., 134, 251-263 .
Organisms: Synechocystis sp. PCC 6803, Thermosynechococcus vestitus
Protein: psaA (P29254), psaB (P29255), psaC (P32422) (psaA, psaB, and psaC) [Synechocystis sp. PCC 6803]
Natural substrates and products: reduced plastocyanin + oxidized ferredoxin + hv -> oxidized plastocyanin + reduced ferredoxin [Thermosynechococcus vestitus, Synechocystis sp. PCC 6803]
Substrates and products: reduction of ferredoxin by photosystem I (PSI) involves the [4Fe-4S] clusters FA and FB harbored by subunit PsaC, with FB being the direct electron transfer partner of ferredoxin. Assay in presence of 5 mM MgCl2, 30 mM NaCl and 0.03% beta-dodecyl-maltoside, with 1-2.5 mM sodium ascorbate and 0.008-0.025 mM 2,6-dichlorophenolindophenol [Thermosynechococcus vestitus, Synechocystis sp. PCC 6803]; reduced plastocyanin + oxidized ferredoxin + hv -> oxidized plastocyanin + reduced ferredoxin (ferredoxin from Thermosynechococcus elongatus) [Thermosynechococcus vestitus, Synechocystis sp. PCC 6803]
Cofactors: [4Fe-4S]-center (reduction of ferredoxin by photosystem I (PSI) involves the [4Fe-4S] clusters FA and FB harbored by subunit PsaC, with FB being the direct electron transfer partner of ferredoxin) [Thermosynechococcus vestitus, Synechocystis sp. PCC 6803]
Inhibitors (-): gallium ferredoxin (binding of the redox-inactive gallium ferredoxin to PSI inhibits the electron transport reaction, binds to PSI competitively with ferredoxin suggesting a single ferredoxin?binding site in PSI, kinetics) [Synechocystis sp. PCC 6803, Thermosynechococcus vestitus]
KM: thermodynamics and kinetics [Thermosynechococcus vestitus, Synechocystis sp. PCC 6803]
Function: PS I binding analysis using redox-inactive gallium ferredoxin, overview. Gallium ferredoxin binds to PSI competitively with ferredoxin suggesting a single ferredoxin-binding site in PSI, kinetics [Synechocystis sp. PCC 6803]; PS I binding analysis using redox-inactive gallium ferredoxin, overview. Gallium ferredoxin binds to PSI competitively with ferredoxin suggesting a single ferredoxin?binding site in PSI, kinetics [Thermosynechococcus vestitus]
Subunits: trimer [Thermosynechococcus vestitus, Synechocystis sp. PCC 6803]
pH optimum: 8 (assay at) [Thermosynechococcus vestitus, Synechocystis sp. PCC 6803]

Li, M.; Semchonok, D.; Boekema, E.; Brucea, B. Characterization and evolution of tetrameric photosystem I from the thermophilic cyanobacterium Chroococcidiopsis sp. TS-821 (2014), Plant Cell, 26, 1230-1245 .
Organisms: Chroococcidiopsis sp. TS-821
Protein: psaL (V5JYE0) (isolated from a hot spring in Thailand)
Function: evolution (it is proposed that PSI evolved stepwise from a trimeric form to tetrameric oligomer en route to becoming monomeric in plants/algae)
Localisation: thylakoid membrane (identification of the pigment protein complexes in the thylakoids of strain TS-821)
Subunits: dimer (in strain TS-821 PSI forms tetrameric, dimeric, and monomeric species, a tetrameric PSI has two PSI dimers associated together with interdimer gaps, while the PSI dimer is composed of two tightly tethered PSI monomers, subunit organization, structure comparisons, overview); monomer (in strain TS-821 PSI forms tetrameric, dimeric, and monomeric species, a tetrameric PSI has two PSI dimers associated together with interdimer gaps, while the PSI dimer is composed of two tightly tethered PSI monomers, subunit organization, structure comparisons, overview); tetramer (in strain TS-821 PSI forms tetrameric, dimeric, and monomeric species, a tetrameric PSI has two PSI dimers associated together with interdimer gaps, while the PSI dimer is composed of two tightly tethered PSI monomers, subunit organization, structure comparisons, overview)
Molecular weight: 106800 Da (tetrameric enzyme form, blue native PAGE)
Cloning: gene psaL encoding PsaL protein that contains a short insert between the second and third predicted transmembrane helices of the enzyme, phylogenetic analysis
Purification: from thyloakoid membranes, by detergent solubilization

Ishikawa, N.; Takabayashi, A.; Noguchi, K.; Tazoe, Y.; Yamamoto, H.; Von Caemmerer, S.; Sato, F.; Endo, T. NDH-mediated cyclic electron flow around photosystem I is crucial for C4 photosynthesis (2016), Plant Cell Physiol., 57, 2020-2028 .
Organisms: Flaveria bidentis
Natural substrates and products: reduced cytochrome b6 + oxidized ferredoxin + hv -> oxidized cytochrome b6 + reduced ferredoxin
Substrates and products: in vitro plastoquinone reduction assay with the addition of ferredoxin; reduced plastocyanin + oxidized ferredoxin + hv -> oxidized plastocyanin + reduced ferredoxin
Function: metabolism (the physiological contribution of NDH-mediated CEF is greater in C4 photosynthesis than in C3 photosynthesis, suggesting that the mechanism of PET in C4 photosynthesis has changed from that in C3 photosynthesis accompanying the changes in the mechanism of CO2 assimilation); physiological function (Cyclic electron flow (CEF) can produce ATP without producing NADPH by transporting electrons from the accepter side of PSI to plastoquinone in a cyclic manner and promoting proton translocation across the thylakoid membrane. CEF around PSI mediated by chloroplast NADH dehydrogenase-like complex (NDH), is an alternative pathway of photosynthetic electron transport (PET) and plays a crucial role in C4 photosynthesis, although the contribution of NDH-mediated CEF is small in C3 photosynthesis. NDH-suppressed plants grow poorly, especially under low light conditions. Electron donation to PSI from NDH occurs via the Cyt b6/f complex, the Cyt b6/f complex functions as a proton pump across the thylakoid membrane)
Localisation: chloroplast; thylakoid membrane
Source tissue: bundle sheath; leaf; mesophyll
Names used: PSI

Tongra, T.; Bharti, S.; Jajoo, A. Cyclic electron flow around photosystem I is enhanced at low pH (2014), Plant Physiol. Biochem., 83, 194-199 .
Organisms: Spinacia oleracea
Protein: PSBY (P80470), psaB (P06512), psaC (P10098) (psaA, psaB, and psaC)
Natural substrates and products: reduced cytochrome b6 + oxidized ferredoxin + hv -> oxidized cytochrome b6 + reduced ferredoxin
Cofactors: plastoquinone
Activators (+): positive correlation between non-photochemical quenching (NPQ) and stimulation of CEF-PS I
Function: metabolism (cyclic electron flow (CEF) can be stimulated to provide significant additional protection in plants when they are confronted with acidic pH conditions. But at low pH, the photosynthetic efficiency greatly decreases resulting in excessive excitation pressure in PS II and consequently an increased risk of damage on the donor side of PS II); cyclic electron flow around photosystem I is enhanced at low pH of 5.5. The light response curve of PS I is significantly affected by acidification of the thylakoid membranes; physiological function (cyclic electron flow (CEF) PS I is a highly dynamic, regulated and large capacity pathway involving ferredoxin (Fd) and Cytb6f complex. In CEF, the plastoquinone (PQ) pool is reduced by Fd which is photoreduced by PS I. The reduced PQ pool is oxidized by the Cytb6f complex, where DpH is generated across thylakoid membranes through the Q cycle. This DpH drives ATP synthase and produces the ATP required for the net CO2 assimilation and also stimulates NPQ. It has been proposed that there are two physiological functions of CEF in thylakoid membrane. During photosynthesis, cyclic electron flow around PSI can generate a pH gradient across the thylakoid membrane that not only is used to synthesize ATP, but can also induce thermal dissipation and provide protection for the photosynthetic apparatus)
Localisation: chloroplast; thylakoid membrane
Source tissue: leaf
pH range: cyclic electron flow around photosystem I is enhanced at low pH of 5.5. The light response curve of PS I is significantly affected by acidification of the thylakoid membranes
Names used: PS I

Yamori, W.; Shikanai, T.; Makino, A. Photosystem I cyclic electron flow via chloroplast NADH dehydrogenase-like complex performs a physiological role for photosynthesis at low light (2015), Sci. Rep., 5, 13908 .
Organisms: Oryza sativa Japonica Group
Protein: cv. Hitomebore
Function: malfunction (impairment of NDH-dependent cyclic electron flow in rice specifically causes a reduction in the electron transport rate through PS I (ETR I) at low light intensity with a concomitant reduction in CO2 assimilation rate, plant biomass and importantly, grain production, while there is no effect on PS II function at low or high light intensity. Oryza sativa crr6 mutant does not accumulate the NDH complex, CRR6 is specifically required for the assembly of NdhI in subcomplex A of chloroplast NDH, knockout of the crr6 gene in rice also leads to the lack of intact chloroplast NDH, no formation of a NDH-PS I supercomplex in the Crr6 mutant. Phenotype overview); physiological function (while linear electron transport generates both ATP and NADPH, cyclic electron transport around photosystem I (PS I) is exclusively involved in ATP synthesis without the accumulation of NADPH. The role of cyclic electron transport around PS I is proposed to be essential for balancing the ATP/NADPH production ratio and/or for protecting both photosystems from the damage via stromal overreduction. Two pathways of PS I cyclic electron transport have been proposed: the main pathway depends on PGR5 (proton gradient regulation 5) and PGRL1 (PGR5-like photosynthetic phenotype) proteins, whereas the minor pathway is mediated by a chloroplast NADH dehydrogenase-like (NDH) complex. The chloroplast NDH-dependent PS I cyclic electron transport plays a role in alleviation of oxidative damage in strong light. Significant physiological function for the chloroplast NDH at low light intensities commonly experienced during the reproductive and ripening stages of rice cultivation that have adverse effects crop yield. Regulation of photosynthetic electron transport in the thylakoid membrane of chloroplasts is fundamental for the maximum photosynthetic yield and plant growth. Formation of a NDH-PS I supercomplex)
Localisation: chloroplast; thylakoid membrane
Variants: generation of the rice mutant defective in the OsCRR6 gene by the Tos17 retrotransposon insertion
Names used: OsCRR6; PS I

Shubin, V.; Terekhova, I.; Bolychevtseva, Y.; El-Mohsnawy, E.; Roegner, M.; Maentele, W.; Kopczak, M.; Dzafic, E. Thermostability of photosystem I trimers and monomers from the cyanobacterium Thermosynechococcus elongatus (2017), Spectrochim. Acta A, 179, 17-22 .
Organisms: Thermosynechococcus vestitus
Protein: psaA (P0A405), psaB (P0A407), psaC (P0A415) (genes psaA, psaB, and PsaC)
Subunits: monomer (inside the trimer, subunits PsaL, PsaI and PsaM (5 alpha-helices in total) are located in the center of the trimerization domain of PSI, thereby forming most of the contacts between the monomers); trimer (inside the trimer, subunits PsaL, PsaI and PsaM (5 alpha-helices in total) are located in the center of the trimerization domain of PSI, thereby forming most of the contacts between the monomers)
pH optimum: 7.4 (assay at)
Thermal stability: 20-100 °C (analysis of thermostability of oligomeric PSI complexes. The thermal profile of the spectral shift of alpha-helices bands confirms the same two temperature intervals for PSI monomers and only one interval for trimers. Spectra at 20-100°C show distinct changes in the Amide I region of PSI complexes as a function of the rising temperature. Absorbance at the Amide I maximum of PSI monomers, gradually drops in two temperature intervals, i.e. 60-75°C and 80-90°C. In contrast, absorbance at the Amide I maximum of PSI trimers drops only in one temperature interval 80-95°C. Spectral changes of PSI trimers and monomers heated up to 100°C are irreversible due to protein denaturation and non-specific aggregation of complexes leading to new absorption bands. Thermal denaturation profiles, detailed overview, The enzyme shows denaturation at the monomer-monomer-interface at over 60°C, and denaturation/aggregation at the trimer-lipid interface at over 80°C. Oligomerization is one strategy to increase thermostability of PSI complexes)